ITGAD+ITGB2
Organism: Homo sapiens

Receptors in cell-cell communication lists:
ICAM1 (Intercellular adhesion molecule 1): listed by Baccin 2019 (via LIANA)
VCAM1 (Vascular cell adhesion protein 1): listed by Baccin 2019 (via LIANA)